Type: protein
Organism: Homo sapiens

Targets:
- [this protein] up-regulates the quantity of prostaglandin E2(1-) (small molecule) by chemical modification. PMID 10922363
- [this protein] up-regulates the quantity of prostaglandin H2(1-) (small molecule) by chemical modification. PMID 10922363

Regulator: PTGES2
Identifier: Q9H7Z7
Protein name: Prostaglandin E synthase 2